# Xylometazoline
Organism: Homo sapiens

Receptors in cell-cell communication lists:
- ADRA1A (Alpha-1A adrenergic receptor): listed by MetaLinksDB; metabolite binding; score 901; metabolite activation
- ADRA1B (Alpha-1B adrenergic receptor): listed by MetaLinksDB; metabolite binding; score 830; metabolite activation
- ADRA1D (Alpha-1D adrenergic receptor): listed by MetaLinksDB; metabolite binding; score 830; metabolite activation
- ADRA2A (Alpha-2A adrenergic receptor): listed by MetaLinksDB; metabolite pred_bind; score 937; metabolite binding; metabolite activation
- ADRA2C (Alpha-2C adrenergic receptor): listed by MetaLinksDB; metabolite binding; score 933; metabolite activation
- HTR1A (5-hydroxytryptamine receptor 1A): listed by MetaLinksDB; metabolite binding; score 548
- HTR1B (5-hydroxytryptamine receptor 1B): listed by MetaLinksDB; metabolite binding; score 685